Relations of Homo sapiens MIR6833 in Comparative Toxicogenomics Database, through Pathway Commons

MIR6833 is affected by sodium arsenite [PMID 29207610].